Curated chemical-gene interactions, Comparative Toxicogenomics Database
Organism: Homo sapiens

The compound binds to protein:
- ALB (PMID 17242087)

The compound results in decreased phosphorylation of protein:
- PTK2 (PMID 18215454)

The compound results in increased activity of protein:
- RYR1 (PMID 21485675)

The compound results in increased expression of mRNA:
- S100A8 (PMID 28138970)

Interactions in context:
- CYB5A protein results in increased metabolism of the compound (PMID 3689822)
- diisopropyl 1,3-dithiol-2-ylidenemalonate results in increased expression of [CYB5A protein results in increased metabolism of the compound] (PMID 3689822)
- CYP2A6 protein affects the metabolism of the compound (PMID 9103523)
- CYP2A6 protein results in increased metabolism of the compound (PMID 12487152, 8886607)
- CYP2B6 protein results in increased metabolism of the compound (PMID 11684365)
- CYP2E1 protein affects the metabolism of the compound (PMID 9103523)
- CYP2E1 protein results in increased metabolism of the compound (PMID 11684365, 12464242)
- CYP2E1 protein results in increased oxidation of the compound (PMID 10805064)
- Disulfiram inhibits the reaction [CYP2E1 protein results in increased oxidation of the compound] (PMID 10805064)
- CYP3A4 protein results in increased metabolism of the compound (PMID 8886607)
- the compound promotes the reaction [KCNK10 protein results in increased transport of Potassium] (PMID 16075240)
- the compound promotes the reaction [KCNK2 protein results in increased transport of Potassium] (PMID 16075240)
- the compound promotes the reaction [KCNK9 protein results in increased transport of Potassium] (PMID 11249964)
- [the compound co-treated with Nitroprusside] results in increased activity of REN protein (PMID 3281763)
- [the compound results in increased activity of RYR1 protein] which affects the localization of Calcium (PMID 21485675)
- RYR1 protein mutant form results in increased susceptibility to the compound (PMID 14641996, 15210166)

Effects on cell and tissue processes:
- the compound results in increased apoptotic DNA fragmentation, in Lung, Cell Line, Tumor (PMID 16314068)
- the compound results in increased apoptotic process, in Lung, Cell Line, Tumor (PMID 16314068, 17976308)
- the compound results in decreased cardiac muscle contraction, in Heart (PMID 9357880, 9750705)
- the compound results in decreased lipid biosynthetic process, in Adipose Tissue (PMID 998152)
- the compound inhibits the reaction [Bucladesine results in increased lipid catabolic process], in Adipose Tissue (PMID 184721)
- the compound inhibits the reaction [Theophylline results in increased lipid catabolic process], in Adipose Tissue (PMID 184721)
- the compound promotes the reaction [Norepinephrine results in increased lipid catabolic process], in Adipose Tissue (PMID 998152)
- the compound results in decreased lipid catabolic process, in Adipose Tissue (PMID 184721, 998152)
- the compound results in increased lipid catabolic process, in Adipose Tissue (PMID 184721, 998152)
- Practolol inhibits the reaction [the compound results in increased lipid catabolic process], in Adipose Tissue (PMID 184721)
- Propranolol inhibits the reaction [the compound results in increased lipid catabolic process], in Adipose Tissue (PMID 184721)
- the compound results in increased membrane lipid catabolic process, in Plasma (PMID 10805064)
- the compound results in increased membrane lipid catabolic process, in Liver, Microsomes (PMID 11506127)
- the compound affects regulation of blood pressure, in Cardiovascular System (PMID 2709603)
- the compound results in decreased regulation of blood pressure, in Cardiovascular System (PMID 3605747)
- the compound results in decreased regulation of blood pressure, in Heart (PMID 3954922)
- the compound affects regulation of heart rate, in Heart (PMID 6498577)
- the compound results in decreased regulation of heart rate, in Heart (PMID 3605747, 3954922, 9357880)
- [the compound co-treated with phenothiazine] results in decreased vasoconstriction, in Blood Vessels (PMID 557921)
- [Sodium Bicarbonate co-treated with the compound] results in increased vasodilation, in Cardiovascular System (PMID 236705)

Compound: Halothane (MeSH D006221)
